Regulon: CueR regulon
Species: Mesorhizobium loti MAFF303099
Database: RegPrecise 3
Biological process: Copper resistance
Effector: Copper ion, (Cu+)
Regulator family: MerR
Regulator locus tag: mll5312
Regulog: CueR - Rhizobiales
Regulator type: Transcription factor
Regulation mode: activator (repressor)
Size: 1 genes in 1 operons
Method: comparative genomics reconstruction; positions are relative to the first gene's start codon

Regulated operons:
- copA. Site: ACCTTCCAGTTACTGGAAGCA at -62 (score 5.2). Genes: copA (mlr5325): Copper-translocating P-type ATPase (EC 3.6.3.4).
